Pathway figure: Transcriptional cascade regulating ASE(L/R) asymmetry
Paper: A transcriptional regulatory cascade that controls left/right asymmetry  in chemosensory neurons of C. elegans. Sarah Chang, et al. Genes Dev. 2003 Sep 1;17(17):2123-2137. PMC196454, F9
Candidate Caenorhabditis elegans genes, from OCR of the figure and alias matching: ceh-36, cog-1, lim-6, che-1, unc-37, lin-49, gcy-5

Caption: Transcriptional cascade regulating ASE(L/R) asymmetry. (A) Summary of expression of transcription factors and their effectors in ASE(L/R). Circles indicate gfp expressing (green)/nonexpressing (not filled) ASEL and ASER cells. The ASE(L/R) patterns of expression of ubiquitously expressed genes (unc-37 and lin-49) are not shown. Notes: 1Low levels of cog-1 activity in ASEL are inferred from reporter gene assays as well as the observation that cog-1 is required in ASEL in a ceh-36 mutant to repress lim-6 expression. 2lim-6 is not required to initiate its own expression but to maintain it (data not shown); the empty circles refer to expression in the adult, after autoregulation has been established. 3flp-6::gfp was used to assess bilaterally symmetric ASE fate. 4See for an explanation of the reappearance of ASE asymmetry. (B) A molecular model for the establishment of asymmetric gcy-5 and gcy-7 expression. Arrows reflect genetic pathway interactions, which subsume either a direct interaction of a protein with the respective transcriptional regulatory elements or the presence of intermediary factors. Different sizes of the COG-1 protein in ASEL versus ASER are meant to reflect different protein levels brought about by differential activation or repression of cog-1 transcription (model #1 or model #2, which are not mutually exclusive). Note that low levels of cog-1 must be present in ASEL because, in a ceh-36 and lin-49 mutant background, a role for cog-1 is revealed in ASEL (). Differential expression of COG-1 in ASEL and ASER is either achieved through differential transcriptional repression in ASEL (model #1) or differential transcriptional activation in ASER (model #2). Because the loss of lim-6 results in activation of gcy-5 expression, we invoke CHE-1 as a potential direct positive regulator of gcy-5 expression, a notion supported by ectopically expressed CHE-1 being able to induce gcy-5 expression (data not shown; ). We and others have also shown that CHE-1 regulates bilaterally symmetric features of ASE fate (; this paper). CEH-36 and LIN-49 do not regulate these features (data not shown).
